Pathway figure: Anti-inflammatory regulation in Lycium barbarum L
Paper: Lycium barbarum L.: a potential botanical drug for preventing and treating retinal cell apoptosis. Meng Xiong, et al. Front Pharmacol. 2025;16(NA). PMC11965601, F5

Caption: Mechanism of anti-inflammatory regulation in Lycium barbarum L. Quercetin can inhibit the activation of NF-κB and JAK/STAT signaling pathways, reduce the production and release of inflammatory factors, and thus alleviate the damage of inflammatory response to retinal cells. Luteolin can interfere with the binding of cytokines to their corresponding receptors, thereby preventing receptor dimerization and JAK recruitment, thereby inhibiting JAK activation. Kaempferol can inhibit the phosphorylation of receptor tyrosine by activating JAK, blocking the formation of STAT docking sites and inhibiting signal transduction By Figdraw
